Category: POLYPOSIS SYNDROME, HEREDITARY MIXED, 1
Organism: Homo sapiens
Source: DisGeNet, disease

Members (2):
BMPR1A, GREM1